Reaction: 2 iron(III) hydroxamate (MNXM1104625) + 4a,5-dihydroriboflavin (MNXM727501) = 2 Fe(2+) (MNXM1370983) + riboflavin (MNXM270) + 2 Fe(III)hydoxamate, unloaded (MNXM90823)
Not balanced or not checked.
Compounds:
- iron(III) hydroxamate (MNXM1104625; chebi:28163), C3H3FeN3O6*3, charge 0, SMILES [*]C1NO[Fe]23(ONC([*])=O->2)(ONC([*])=O->3)<-O=1
- 4a,5-dihydroriboflavin (MNXM727501; chebi:8798), C17H22N4O6, charge 0, SMILES CC1=C(C)C=C2C(=C1)NC1C(=O)NC(=O)N=C1N2C[C@H](O)[C@H](O)[C@H](O)CO
- Fe(2+) (MNXM1370983; chebi:29033), Fe, charge 2, SMILES [Fe+2]
- riboflavin (MNXM270; chebi:57986), C17H19N4O6, charge -1, SMILES CC1=C(C)C=C2C(=C1)N=C1C(=O)[N-]C(=O)N=C1N2C[C@H](O)[C@H](O)[C@H](O)CO
- Fe(III)hydoxamate, unloaded (MNXM90823; biggM:fe3hox_un), C9H23N3O6, charge 0, SMILES CCC(O)NOOC(CC)NOOC(CC)NO

The same reaction in each source database:
- ModelSEED: Reduced riboflavin + 2 Fe(III)hydroxamate = 2 H+ + Riboflavin + 2 Fe+2 + 2 Fe(III)hydoxamate, unloaded

Names: Fe(III)hydroxamate reductase; FE3HOXR3

Source identifiers: ModelSEED rxn08487
MetaNetX MNXR153553
